MNXR173295: 4-Trimethylammoniobutanoate,2-oxoglutarate:oxygen oxidoreductase (3-hydroxylating)

Reaction: (S)-carnitine + CO2 + succinate = 2-oxoglutarate + O2 + 4-(trimethylamino)butanoate
Mass and charge balanced.
Compounds:
- (S)-carnitine (MNXM1105736; chebi:11060), C7H15NO3, charge 0, SMILES C[N+](C)(C)C[C@@H](O)CC(=O)[O-]
- CO2 (MNXM13; chebi:16526), CO2, charge 0, SMILES O=C=O
- succinate (MNXM25; chebi:30031), C4H4O4, charge -2, SMILES O=C([O-])CCC(=O)[O-]
- 2-oxoglutarate (MNXM1368744; chebi:16810), C5H4O5, charge -2, SMILES O=C([O-])CCC(=O)C(=O)[O-]
- O2 (MNXM735438; chebi:15379), O2, charge 0, SMILES O=O
- 4-(trimethylamino)butanoate (MNXM738927; chebi:16244), C7H15NO2, charge 0, SMILES C[N+](C)(C)CCCC(=O)[O-]
EC numbers: 1.14.11.1 (gamma-butyrobetaine dioxygenase)

The same reaction in each source database:
- ModelSEED rxn15330 (4-Trimethylammoniobutanoate,2-oxoglutarate:oxygen oxidoreductase (3-hydroxylating); R02397): O2 + 2-Oxoglutarate + gamma-butyrobetaine = CO2 + Succinate + D-Carnitine
- VMH BBHOX: O2 + 2-Oxoglutarate + 4-(trimethylammonio)butanoate => Carbon dioxide + L-Carnitine + Succinate
